Relations of Homo sapiens MAOA in Recon X, through Pathway Commons
The pairs below are inferred automatically from reactions and complexes. Any citations are for those, not for the pair itself.

MAOA catalyses a step that follows the step catalysed by COMT [PMID 1847521, 3996536, 4398930, 7057187, 8515683, 8920635 and 8 more]; COMTD1 [PMID 8920635, 9653080, 15035803]; DBH [PMID 567644, 8920635, 9653080, 11812236, 14416204, 15035803]; MOXD1 [PMID 8920635, 9653080, 15035803]; PNMT [PMID 8920635, 9653080, 15035803]; PRDX6 [PMID 8920635, 9164836, 9653080, 15035803]; SAT1 [PMID 4156831, 12803540]; SAT2 [PMID 4156831, 12803540]; SLC22A1 [PMID 8211186, 8920635, 9260930, 9653080, 11134050, 12883891 and 1 more]; SLC22A2 [PMID 8211186, 8920635, 9260930, 9653080, 11134050, 12883891 and 1 more]; SLC22A3 [PMID 8920635, 9653080, 9830022, 12883891, 15035803, 20858707 and 1 more]; SLC6A2 [PMID 2008212, 8211186, 8920635, 9653080, 10684912, 11812236 and 2 more]; SLC6A3 [PMID 6408492, 8920635, 9653080, 10889531, 11719704, 11812236 and 13 more]; SLC6A4 [PMID 2764901, 6408492, 7681602, 8211186, 8920635, 9653080 and 6 more].
MAOA catalyses a step that precedes the step catalysed by ABTB2 [PMID 1657986, 4156831, 8255365, 8920635, 9653080, 9924972 and 7 more]; ADH1A [PMID 3466164, 8920635, 9653080, 15035803]; ADH1B [PMID 3466164, 8920635, 9653080, 10336614, 11812236, 15035803]; ADH1C [PMID 3466164, 8920635, 9653080, 15035803]; ADH4 [PMID 3466164, 8920635, 9653080, 11812236, 15035803]; ADH5 [PMID 3466164, 8920635, 9653080, 15035803]; ADH6 [PMID 3466164, 8920635, 9653080, 11812236, 15035803]; ADH7 [PMID 3466164, 8920635, 9653080, 15035803]; ADHFE1 [PMID 3466164, 8920635, 9653080, 15035803]; AKR1A1 [PMID 4156831, 8255365, 8920635, 9653080, 9924972, 10389141 and 7 more]; AKR1B1 [PMID 4156831, 8255365, 8920635, 9653080, 9924972, 10389141 and 7 more]; ALDH1A1 [PMID 4156831, 8920635, 9653080, 9884322, 9924972, 15035803 and 2 more]; ALDH1A2 [PMID 4156831, 8920635, 9653080, 9884322, 9924972, 15035803 and 2 more]; ALDH1A3 [PMID 2071588, 3753983, 6422947, 8255365, 8920635, 9653080 and 8 more]; ALDH3A1 [PMID 2071588, 3753983, 4156831, 6422947, 8255365, 8920635 and 9 more]; ALDH3A2 [PMID 3996536, 4156831, 8920635, 9653080, 9884322, 9924972 and 5 more]; ALDH3B1 [PMID 2071588, 3753983, 4156831, 6422947, 8255365, 8920635 and 9 more]; ALDH3B2 [PMID 2071588, 3753983, 4156831, 6422947, 8255365, 8920635 and 9 more]; ALDH7A1 [PMID 4156831, 8920635, 9653080, 9884322, 9924972, 15035803 and 2 more]; ALDH9A1 [PMID 4156831, 8920635, 9653080, 9884322, 9924972, 15035803 and 2 more]; AOC1 [PMID 8920635, 9131641, 9653080, 11136547, 14715500, 15035803]; AOC3 [PMID 8920635, 9131641, 9653080, 11136547, 11812236, 14715500 and 1 more]; AOX1 [PMID 8920635, 9653080, 11134050, 11306106, 11812236, 14709625 and 1 more]; CAT [PMID 1657986, 3996536, 4156831, 8255365, 8920635, 9653080 and 11 more]; CTPS1 [PMID 4156831, 8255365, 8920635, 9653080, 9924972, 10389141 and 5 more].
MAOA catalyses a step that precedes the step catalysed by DCTD [PMID 4156831, 7642519, 7685356, 8255365, 8920635, 9653080 and 7 more]; DHFR [PMID 4156831, 8255365, 8920635, 9653080, 9924972, 10389141 and 7 more]; ENTPD1 [PMID 8920635, 9653080, 10389141, 15035803, 15230339]; ENTPD3 [PMID 8920635, 9653080, 10389141, 15035803, 15230339]; ENTPD8 [PMID 8920635, 9653080, 10389141, 15035803, 15230339]; EPX [PMID 3996536, 4156831, 8255365, 8920635, 9653080, 9924972 and 8 more]; GLUL [PMID 2764901, 3996536, 4156831, 6408492, 8255365, 8551033 and 13 more]; GPX2 [PMID 807573, 2764901, 3457020, 3996536, 4156831, 4398930 and 22 more]; GPX4 [PMID 4156831, 8255365, 8920635, 9653080, 9924972, 10389141 and 8 more]; HIBCH [PMID 3888072, 4156831, 8255365, 8920635, 9653080, 9924972 and 6 more]; HMGCS1 [PMID 1643670, 4156831, 8255365, 8343533, 8920635, 9653080 and 10 more]; HMGCS2 [PMID 1643670, 4156831, 8255365, 8343533, 8920635, 9653080 and 10 more]; LGSN [PMID 4156831, 8255365, 8920635, 9653080, 9924972, 10389141 and 5 more]; PNPO [PMID 4156831, 6380540, 8255365, 8920635, 9653080, 9924972 and 7 more]; PRDX6 [PMID 807573, 2764901, 3457020, 4156831, 4398930, 6408492 and 22 more]; RHBG [PMID 1417776, 4156831, 8255365, 8595899, 8920635, 9653080 and 12 more]; SLC12A1 [PMID 4156831, 7629105, 8255365, 8640224, 8920635, 9653080 and 10 more]; SLC12A4 [PMID 4156831, 8255365, 8663127, 8920635, 9653080, 9924972 and 11 more]; SLC12A6 [PMID 4156831, 8255365, 8663127, 8920635, 9653080, 9924972 and 11 more]; SLC12A7 [PMID 4156831, 8255365, 8663127, 8920635, 9653080, 9924972 and 11 more]; SLC24A2 [PMID 4156831, 8255365, 8920635, 9478004, 9653080, 9924972 and 11 more]; SLC9A1 [PMID 2536298, 2581505, 4156831, 7631746, 8199403, 8255365 and 12 more]; SLC9A2 [PMID 2536298, 2581505, 4156831, 7631746, 8199403, 8255365 and 12 more]; SLC9A3 [PMID 2536298, 2581505, 4156831, 7631746, 8199403, 8255365 and 12 more]; XDH [PMID 8920635, 9653080, 10389141, 15035803, 17379813, 18621017].
MAOA controls consumption of 2-phenylethanaminium [PMID 8920635, 9653080, 10389141, 11134050, 15035803]; 3-hydroxykynurenamine [PMID 8920635, 9653080, 15035803]; 3-methoxytyramine [PMID 4398930, 8515683, 10867119]; 5-hydroxykynurenamine [PMID 8920635, 9653080, 15035803]; L-Normetanephrine [PMID 8920635, 9653080, 15035803]; N-acetylputrescinium [PMID 4156831]; adrenaline [PMID 8920635, 9653080, 15035803]; dopaminium(1+) [PMID 6408492, 8920635, 9653080, 11812236, 15035803]; noradrenaline [PMID 8920635, 9653080, 15035803]; serotonin(1+) [PMID 2764901, 6408492, 8211186, 8920635, 9653080, 11134050 and 2 more]; tryptaminium [PMID 8920635, 9653080, 9924972, 15035803]; tyraminium [PMID 8255365, 11336106, 14697899].
MAOA controls production of (4-hydroxy-3-methoxyphenyl)acetaldehyde [PMID 10867119]; (4-hydroxyphenyl)acetaldehyde [PMID 8255365, 11336106, 14697899]; (5-hydroxyindol-3-yl)acetaldehyde [PMID 2764901, 6408492, 8920635, 9653080, 11134050, 11812236 and 1 more]; 3,4-dihydroxymandelaldehyde [PMID 8211186, 8920635, 9653080, 15035803]; 3,4-dihydroxyphenylacetaldehyde [PMID 8920635, 9653080, 11812236, 15035803]; 3-methoxy-4-hydroxyphenylglycolaldehyde [PMID 3996536, 8920635, 9653080, 15035803]; 4-acetamidobutanal [PMID 4156831]; ammonium [PMID 2764901, 3996536, 4156831, 6408492, 8255365, 8920635 and 9 more]; hydrogen peroxide [PMID 2764901, 3996536, 4156831, 4398930, 6408492, 8211186 and 12 more]; indol-3-ylacetaldehyde [PMID 8920635, 9653080, 9924972, 15035803, 26686552]; methylammonium [PMID 3996536, 8920635, 9653080, 15035803]; phenylacetaldehyde [PMID 8920635, 9653080, 10389141, 11134050, 15035803]; quinoline-4,6-diol [PMID 8920635, 9653080, 15035803]; quinoline-4,8-diol [PMID 8920635, 9653080, 15035803].